EC 4.1.1.72: branched-chain-2-oxoacid decarboxylase (BRENDA) (part 1 of 2)
Reaction: (3S)-3-methyl-2-oxopentanoate = 2-methylbutanal + CO2
Class: Lyases > Carbon-carbon lyases > Carboxy-lyases
Synonyms: alpha-keto acid decarboxylase, AlsS, BCKA, BCKAD, BCKDC, branched-chain 2-keto acid decarboxylase, branched-chain 2-oxoacid decarboxylase, branched-chain alpha-keto acid decarboxylase, branched-chain alpha-ketoacid dehydrogenase complex, branched-chain keto acid decarboxylase, branched-chain oxo acid decarboxylase, decarboxylase, branched-chain oxo acid, KDC, KdcA, MtKDC, THI3, thiamine metabolism regulatory protein, YDL080c
BRENDA pathways: (S)-reticuline biosynthesis; ethanol fermentation; phenylalanine metabolism; tryptophan metabolism; tyrosine metabolism; valine metabolism
KEGG pathways: Aminobenzoate degradation; Biosynthesis of secondary metabolites; Isoquinoline alkaloid biosynthesis; Microbial metabolism in diverse environments; Phenylalanine metabolism; Tryptophan metabolism; Tyrosine metabolism
MetaCyc pathways: (S)-reticuline biosynthesis I; 3-methylbutanol biosynthesis (engineered); D-phenylglycine degradation; L-isoleucine degradation II; L-leucine degradation III; L-methionine degradation III; L-phenylalanine degradation II (anaerobic); L-phenylalanine degradation III; L-tryptophan degradation VIII (to tryptophol); L-tyrosine degradation III; L-valine degradation II; TCA cycle IV (2-oxoglutarate decarboxylase); acetaldehyde biosynthesis II; butanol and isobutanol biosynthesis (engineered); indole-3-acetate biosynthesis VI (bacteria); long chain fatty acid ester synthesis (engineered); mandelate degradation I; pyruvate fermentation to acetate VIII; pyruvate fermentation to acetoin III; pyruvate fermentation to ethanol II; pyruvate fermentation to isobutanol (engineered)

Wynn, R.M.; Davie, J.R.; Chuang, J.L.; Cote, C.D.; Chuang, D.T. Impaired assembly of E1 decarboxylase of the branched-chain alpha-ketoacid dehydrogenase complex in type IA maple syrup urine disease (1998), J. Biol. Chem., 273, 13110-13118.
Organisms: Homo sapiens
Variants: N222S-alpha (normal assembly of alpha2beta2 tetramer); R220W-alpha (normal assembly of alpha2beta2 tetramer)
Application: medicine (naturally occuring mutations cause an impaired assembly of enzyme in patients with maple syrup urine disease)

Oku, H.; Kaneda, T. Biosynthesis of branched-chain fatty acids in Bacillus subtilis. A decarboxylase is essential for branched-chain fatty acid synthetase (1988), J. Biol. Chem., 263, 18386-18396.
Organisms: Bacillus subtilis
Natural substrates and products: 3-methyl-2-oxopentanoate -> CO2 + 2-methylbutanal; essential for the synthesis of branched-chain fatty acids
Substrates and products: 2-oxoglutarate -> CO2 + succinate semialdehyde (5% of the activity with L-3-methyl-2-oxopentanoate); 2-oxoisohexanoate -> CO2 + isopentanal (38% of the activity with L-3-methyl-2-oxopentanoate); 2-oxoisopentanoate -> CO2 + isobutanal (63% of the activity with L-3-methyl-); L-3-methyl-2-oxopentanoate -> CO2 + 2-methylbutanal (stereospecificity towards the L-isomer); pyruvate -> ethanal + CO2 (25% of the activity with L-3-methyl-2-oxopentanoate)
Metals and ions: ferricyanide (stimulates); no requirement for MgCl2
KM: 0.001 mM for L-3-Methyl-2-oxopentanoate (and 2-oxoisopentanoate, 2-oxoisohexanoate, value below, 30°C, pH 7.5)
Specific activity: 0.02 µmol/min/mg (30°C, pH 7.5)
Subunits: tetramer (2 * 33000, A-subunit, + 2 * 39800, B-subunit, SDS-PAGE)
Molecular weight: 33000 Da (2 * 33000, A-subunit, + 2 * 39800, B-subunit, SDS-PAGE); 39800 Da (2 * 33000, A-subunit, + 2 * 39800, B-subunit, SDS-PAGE); 175000 Da (gel filtration)
pH optimum: 7.5
pH range: 6-9 (pH 6: about 60% of maximum activity, pH 9: about 55% of maximum activity)
Temperature optimum: 30 °C

Kean, E.A.; Morrison, E.Y.St.A. Isolation of a branched-chain alpha-keto acid decarboxylase from rat liver (1979), Biochim. Biophys. Acta, 567, 12-17.
Organisms: Rattus norvegicus
Protein: enzyme may be a component of an enzyme complex named alpha-ketoisocaproate:alpha-keto-beta-methylvalerate dehydrogenase
Natural substrates and products: 3-methyl-2-oxopentanoate -> CO2 + 2-methylbutanal
Substrates and products: 2-oxoisohexanoate -> CO2 + isopentanal (38% of the activity with L-3-methyl-2-oxopentanoate); L-3-methyl-2-oxopentanoate -> CO2 + 2-methylbutanal
Cofactors: thiamine diphosphate (stimulates moderately)
KM: 0.87 mM for 3-methyl-2-oxopentanoate (25°C, pH 7.2); 2 mM for 2-Oxoisohexanoate (25°C, pH 7.2)
Localisation: mitochondrion
Source tissue: liver
pH optimum: 7.2 (assay at)
Temperature optimum: 25 °C (assay at)

Chuang, J.L.; Wynn, R.M.; Song, J.L.; Chuang, D.T. GroEL/GroES-dependent reconstitution of a2b2 tetramers of human mitochondrial branched chain alpha-ketoacid decarboxylase. Obligatory interaction of chaperonins with an alphabeta dimeric intermediate (1999), J. Biol. Chem., 274, 10395-10404.
Organisms: Homo sapiens
Cofactors: thiamine diphosphate (required)
Subunits: tetramer (2 * 45500, alpha subunit, + 2 * 37800, beta subunit, SDS-PAGE, enzyme forms part of the branched chain alpha-ketoacid dehydrogenase complex)
Molecular weight: 37800 Da (2 * 45500, alpha subunit, + 2 * 37800, beta subunit, SDS-PAGE, enzyme forms part of the branched chain alpha-ketoacid dehydrogenase complex); 45500 Da (2 * 45500, alpha subunit, + 2 * 37800, beta subunit, SDS-PAGE, enzyme forms part of the branched chain alpha-ketoacid dehydrogenase complex); 171000 Da (with His6-tagged alpha subunits, gel filtration, sucrose density gradient)
Renaturation: after denaturation in 8 M urea, reconstitution at 23°C with absolute requirement of chaperonins GroEL/GroES and MgATP2-

Wang-Pruski, G.; Szalay, A.A. Transfer and expression of the genes of Bacillus branched chain alpha-oxo acid decarboxylase in Lycopersicum esculentum (2002), Electron. J. Biotechnol., 5, 141-153.
Organisms: Bacillus subtilis
Protein: expressed in Lycopersicon esculentum
Natural substrates and products: plants with enzymic activity show enhanced cold tolerance, role as a protective mechanism for growth of plants under sub optimal temperatures
Application: agriculture (plants with enzymic activity show enhanced cold tolerance, role as a protective mechanism for growth of plants under sub optimal temperatures)

Wynn, R.M.; Ho, R.; Chuang, J.L.; Chuang, D.T. Roles of active site and novel K+ ion-binding site residues in human mitochondrial branched-chain alpha-ketoacid decarboxylase/dehydrogenase (2001), J. Biol. Chem., 276, 4168-4174.
Organisms: Homo sapiens
Variants: A240P-alpha (slow assembly of alpha2beta2 tetramer); E193A-alpha (complete inactivation of enzyme); E76A-beta (complete inactivation of enzyme); F364C-alpha (slow assembly of enzyme, alphabeta dimer); G204S-alpha (slow assembly of alpha2beta2 tetramer); G245R-alpha (moderately slow assembly of alpha2beta2 tetramer); H146A-beta (complete inactivation of enzyme); H291A-alpha (partially active enzyme); N222S-alpha (markedly higher Km value for thiamin diphosphate); R114W-alpha (naturally occuring mutation in maple syrup disease patients, strongly reduced binding of thiamin diphosphate, enzyme inactive); R220W-alpha (naturally occuring mutation in maple syrup disease patients, strongly reduced binding of thiamin diphosphate, enzyme inactive); T166M-alpha (enzyme inactive, with attenuated ability to bind thiamin diphosphate); T265R (no assembly of alpha2beta2 tetramer); Y224A-alpha (markedly higher Km value for thiamin diphosphate); Y368C-alpha (slow assembly of enzyme as alphabeta dimer and alpha2beta2 tetramer); Y393N-alpha (slow assembly of enzyme, alphabeta dimer)
Application: medicine (in patients with maple syrup urine disease, mutations such as R114W-alpha or R220W-alpha cause a strongly reduced binding of thiamin diphosphate, rendering the enzyme inactive)

Wynn, R.M.; Davie, J.R.; Cox, R.P.; Chuang, D.T. Chaperonins GroEL and GroES promote assembly of heterotetramers (alpha2beta2) of mammalian mitochondrial branched-chain alpha-keto acid decarboxylase in Escherichia coli (1992), J. Biol. Chem., 267, 12400-12403.
Organisms: Bos taurus, Homo sapiens
Protein: simultaneous expression of human alpha-subunit and bovine beta-subunit of enzyme in Escherichia coli [Bos taurus, Homo sapiens]
Localisation: mitochondrion [Homo sapiens, Bos taurus]
Subunits: assembly of tetramer is promoted by chaperonins groEL and groES [Homo sapiens, Bos taurus]; tetramer (2 * 45000, alpha subunit, + 2 * 37000, beta subunit, SDS-PAGE) [Homo sapiens, Bos taurus]
Molecular weight: 37000 Da (2 * 45000, alpha subunit, + 2 * 37000, beta subunit, SDS-PAGE) [Homo sapiens, Bos taurus]; 45000 Da (2 * 45000, alpha subunit, + 2 * 37000, beta subunit, SDS-PAGE) [Homo sapiens, Bos taurus]; 160000 Da (gel filtration) [Homo sapiens, Bos taurus]

Davie, J.R.; Wynn, R.M.; Cox, R.P.; Chuang, D.T. Expression and assembly of a functional E1 component (alpha2beta2) of mammalian branched-chain alpha-ketoacid dehydrogenase complex in Escherichia coli (1992), J. Biol. Chem., 267, 16601-16606.
Organisms: Bos taurus, Homo sapiens
Variants: Y393N-alpha (no assembly of heterotetramer) [Homo sapiens]
Subunits: concurrent expression of subunits alpha and beta is important for assembly [Homo sapiens, Bos taurus]

Li, J.; Wynn, R.M.; Machius, M.; Chuang, J.L.; Karthikeyan, S.; Tomchick, D.R.; Chuang, D.T. Cross-talk between thiamin diphosphate binding and phosphorylation loop conformation in human branched-chain alpha-keto acid decarboxylase/dehydrogenase (2004), J. Biol. Chem., 279, 32968-32978.
Organisms: Homo sapiens
Reaction and mechanism: (3S)-3-methyl-2-oxopentanoate = 2-methylbutanal + CO2 (binding of cofactor thiamine diphosphate to E1b component of enzyme induces a disorder-to-order transition of the conserved phosphorylation loop carrying phosphorylation sites S292 and S302)
Substrates and products: 2-oxoisovalerate -> 2-methylpropanal + CO2
Cofactors: thiamine diphosphate (binds to E1b component of enzyme complex)
KM: 0.00063 mM for thiamine diphosphate (wild-type, pH 7.5, 30°C, overall reaction); 0.0066 mM for thiamine diphosphate (wild-type, pH 7.5, 30°C, E1b-catalyzed decarboxylation reaction); 0.015 mM for thiamine diphosphate (mutant D295A, pH 7.5, 30°C, overall reaction); 0.016 mM for thiamine diphosphate (mutant D295A, pH 7.5, 30°C, E1b-catalyzed decarboxylation reaction); 0.018 mM for thiamine diphosphate (mutant Y300F, pH 7.5, 30°C, overall reaction); 0.026 mM for thiamine diphosphate (mutant R301A, pH 7.5, 30°C, overall reaction); 0.026 mM for thiamine diphosphate (mutant Y300A, pH 7.5, 30°C, overall reaction); 0.028 mM for thiamine diphosphate (mutant Y300F, pH 7.5, 30°C, E1b-catalyzed decarboxylation reaction); 0.029 mM for thiamine diphosphate (mutant R301A, pH 7.5, 30°C, E1b-catalyzed decarboxylation reaction); 0.04 mM for thiamine diphosphate (mutant Y300A, pH 7.5, 30°C, E1b-catalyzed decarboxylation reaction); 0.05 mM for 2-oxoisovalerate (mutant D295A, pH 7.5, 30°C, E1b-catalyzed decarboxylation reaction); 0.05 mM for 2-oxoisovalerate (mutant D295A, pH 7.5, 30°C, overall reaction); 0.05 mM for 2-oxoisovalerate (wild-type, pH 7.5, 30°C, E1b-catalyzed decarboxylation reaction); 0.05 mM for 2-oxoisovalerate (wild-type, pH 7.5, 30°C, overall reaction); 0.14 mM for 2-oxoisovalerate (mutant Y300A, pH 7.5, 30°C, overall reaction); 0.225 mM for 2-oxoisovalerate (mutant R301A, pH 7.5, 30°C, E1b-catalyzed decarboxylation reaction); 0.252 mM for 2-oxoisovalerate (mutant Y300F, pH 7.5, 30°C, E1b-catalyzed decarboxylation reaction); 0.255 mM for 2-oxoisovalerate (mutant R301A, pH 7.5, 30°C, overall reaction); 0.337 mM for 2-oxoisovalerate (mutant Y300A, pH 7.5, 30°C, E1b-catalyzed decarboxylation reaction); 0.39 mM for 2-oxoisovalerate (mutant Y300F, pH 7.5, 30°C, overall reaction)
kcat: 0.19 s-1 for thiamine diphosphate (wild-type, pH 7.5, 30°C, E1b-catalyzed decarboxylation reaction); 0.19 s-1 for 2-oxoisovalerate (wild-type, pH 7.5, 30°C, E1b-catalyzed decarboxylation reaction); 0.19 s-1 for thiamine diphosphate (wild-type, pH 7.5, 30°C, overall reaction); 0.19 s-1 for 2-oxoisovalerate (wild-type, pH 7.5, 30°C, overall reaction); 0.31 s-1 for thiamine diphosphate (mutant Y300A, pH 7.5, 30°C, E1b-catalyzed decarboxylation reaction); 0.31 s-1 for thiamine diphosphate (mutant Y300A, pH 7.5, 30°C, overall reaction); 0.38 s-1 for 2-oxoisovalerate (mutant Y300A, pH 7.5, 30°C, E1b-catalyzed decarboxylation reaction); 0.38 s-1 for 2-oxoisovalerate (mutant Y300A, pH 7.5, 30°C, overall reaction); 0.41 s-1 for thiamine diphosphate (mutant R301A, pH 7.5, 30°C, E1b-catalyzed decarboxylation reaction); 0.41 s-1 for 2-oxoisovalerate (mutant R301A, pH 7.5, 30°C, E1b-catalyzed decarboxylation reaction); 0.41 s-1 for thiamine diphosphate (mutant R301A, pH 7.5, 30°C, overall reaction); 0.41 s-1 for 2-oxoisovalerate (mutant R301A, pH 7.5, 30°C, overall reaction); 0.42 s-1 for thiamine diphosphate (mutant D295A, pH 7.5, 30°C, E1b-catalyzed decarboxylation reaction); 0.42 s-1 for thiamine diphosphate (mutant D295A, pH 7.5, 30°C, overall reaction); 0.48 s-1 for 2-oxoisovalerate (mutant D295A, pH 7.5, 30°C, E1b-catalyzed decarboxylation reaction); 0.48 s-1 for 2-oxoisovalerate (mutant D295A, pH 7.5, 30°C, overall reaction); 0.53 s-1 for thiamine diphosphate (mutant Y300F, pH 7.5, 30°C, E1b-catalyzed decarboxylation reaction); 0.53 s-1 for thiamine diphosphate (mutant Y300F, pH 7.5, 30°C, overall reaction); 0.57 s-1 for 2-oxoisovalerate (mutant Y300F, pH 7.5, 30°C, E1b-catalyzed decarboxylation reaction); 0.57 s-1 for 2-oxoisovalerate (mutant Y300F, pH 7.5, 30°C, overall reaction)
Variants: D295A (of component E1b, 2fold increase in kcat-value); R287A (of component E1b, 40fold increase in Km-value for 2-oxoisovalerate); R301A (of component E1b, 4fold increase in Km-value for 2-oxoisovalerate); Y300A (of component E1b, 6fold increase in Km-value for 2-oxoisovalerate); Y300F (of component E1b, 5fold increase in Km-value for 2-oxoisovalerate)

Smit, B.A.; van Hylckama Vlieg, J.E.; Engels, W.J.; Meijer, L.; Wouters, J.T.; Smit, G. Identification, cloning, and characterization of a Lactococcus lactis branched-chain alpha-keto acid decarboxylase involved in flavor formation (2005), Appl. Environ. Microbiol., 71, 303-311.
Organisms: Lactococcus lactis
Protein: kdcA (Q6QBS4)
Substrates and products: 2-oxobutanoic acid -> propanal + CO2 (10% of the rate with 3-methyl-2-oxobutanoic acid); 2-oxohexanoic acid -> pentanal + CO2 (30% of the rate with 3-methyl-2-oxobutanoic acid); 2-oxopentanoic acid -> butanal + CO2 (25% of the rate with 3-methyl-2-oxobutanoic acid); 3-methyl-2-oxobutanoic acid -> 2-methylpropanal + CO2; 3-methyl-2-oxopentanoic acid -> 2-methylbutanal + CO2 (30% of the rate with 3-methyl-2-oxobutanoic acid); 4-methyl-2-oxopentanoic acid -> 3-methylbutanal + CO2 (35% of the rate with 3-methyl-2-oxobutanoic acid); 4-methylthio-2-oxobutanoic acid -> 3-methylthiopropanal + CO2 (10% of the rate with 3-methyl-2-oxobutanoic acid); alpha-isocaproic acid -> 3-methylbutanal + CO2
Activators (+): NaCl (20% increase in activity at 1 M)
Subunits: x * 60900, calculated, x * 62000, SDS-PAGE
Molecular weight: 60900 Da (x * 60900, calculated, x * 62000, SDS-PAGE); 62000 Da (x * 60900, calculated, x * 62000, SDS-PAGE)
pH optimum: 6.3
Names used: KdcA

de la Plaza, M.; Fernandez de Palencia, P.; Pelaez, C.; Requena, T. Biochemical and molecular characterization of alpha-ketoisovalerate decarboxylase, an enzyme involved in the formation of aldehydes from amino acids by Lactococcus lactis (2004), FEMS Microbiol. Lett., 238, 367-374.
Organisms: Lactococcus lactis subsp. lactis
Protein: kivd (Q684J7)
Substrates and products: 2-oxoisocaproate -> 3-methylbutanal + CO2 (22.7% of the activity with 2-oxoisovalerate); 2-oxoisovalerate -> 2-methylpropanal + CO2; 2-oxomethylvalerate -> pentanal + CO2 (16.7% of the activity with 2-oxoisovalerate); very poor substrates: indole-3-pyruvate and pyruvate; Phenylpyruvate -> Phenylacetaldehyde + CO2 (product: 8.8% of the activity with 2-oxoisovalerate)
Cofactors: thiamine diphosphate (enzyme is a non-oxidative thiamin diphosphate-dependent alpha-oxoacid decarboxylase)
Metals and ions: Ca2+ (1 mM, 124% of initial activity); Co2+ (1 mM, 110% of initial activity); Na+ (1 mM, 121% of initial activity)
Inhibitors (-): 1,10-phenanthroline (10 mM, 4.5% residual activity); 4-hydroxymercuribenzoic acid (1 mM, 59% residual activity); Cu2+ (1 mM, 5.2% residual activity); EDTA (1 mM, 4.3% residual activity); phenylmethanesulfonyl fluoride (1 mM, 71.7% residual activity); phosphoramidon (1 mM, 52% residual activity); Zn2+ (1 mM, 66% residual activity)
KM: 1.9 mM for 2-oxoisovalerate (pH 6.5, 37°C)
Specific activity: 80.7 µmol/min/mg (pH 6.5, 37°C)
Subunits: tetramer (4 * 61000, calculated)
Molecular weight: 61000 Da (4 * 61000, calculated); 240000 Da (gel filtration)
pH optimum: 6.5
Temperature optimum: 45 °C

Berthold, C.L.; Gocke, D.; Wood, M.D.; Leeper, F.J.; Pohl, M.; Schneider, G. Structure of the branched-chain keto acid decarboxylase (KdcA) from Lactococcus lactis provides insights into the structural basis for the chemoselective and enantioselective carboligation reaction (2007), Acta Crystallogr. Sect. D, 63, 1217-1224.
Organisms: Lactococcus lactis
Substrates and products: 3-methyl-2-oxobutanoic acid -> 2-methylpropanal + CO2; the enzyme is also able to catalyze carboligation reactions with an exceptionally broad substrate range, a feature that makes KdcA a potentially valuable biocatalyst for C-C bond formation, in particular for the enzymatic synthesis of diversely substituted 2-hydroxyketones with high enantioselectivity
Cofactors: thiamine diphosphate (dependent)
Metals and ions: Mg2+ (dependent)
Inhibitors (-): 2-[(R)-1-hydroxyethyl]deaza thiamine diphosphate (0.1 mM)
Subunits: homodimer (x-ray crystallography)
Crystal structure: hanging drop vapour diffusion method using 25-26% (v/v) PEG 200 in 0.1 M MES buffer pH 6.2 as a precipitant
Cloning: expressed in Escherichia coli strain BL21(DE3)
Purification: Ni-NTA column chromatography
Application: synthesis (the enzyme is able to catalyze carboligation reactions with an exceptionally broad substrate range, a feature that makes KdcA a potentially valuable biocatalyst for C-C bond formation, in particular for the enzymatic synthesis of diversely substituted 2-hydroxyketones with high enantioselectivity)
Names used: branched-chain keto acid decarboxylase; KdcA

Gocke, D.; Nguyen, C.L.; Pohl, M.; Stillger, T.; Walter, L.; Mueller, M. Branched-chain keto acid decarboxylase from Lactococcus lactis (KdcA), a valuable thiamine diphosphate-dependent enzyme for asymmetric C-C bond formation (2007), Adv. Synth. Catal., 349, 1425-1435.
Organisms: Lactococcus lactis
Protein: subspecies Lactococcus lactis cremoris, strain B1157
Substrates and products: 2-oxo-3-phenylpropanoic acid -> phenylacetaldehyde + CO2 (at 30 mM 8.6% activity relative to 3-methyl-2-oxobutanoic acid); 2-oxobutanoic acid -> propanal + CO2 (at 30 mM 9.3% activity relative to 3-methyl-2-oxobutanoic acid); 2-oxohexanoic acid -> pentanal + CO2 (at 30 mM 13% activity relative to 3-methyl-2-oxobutanoic acid); 2-oxopentanoic acid -> butanal + CO2 (at 30 mM 15% activity relative to 3-methyl-2-oxobutanoic acid); 2-oxopropanoic acid -> acetaldehyde + CO2 (at 30 mM 1.2% activity relative to 3-methyl-2-oxobutanoic acid); 3-(4-hydroxyphenyl)-2-oxopropanoic acid -> (4-hydroxyphenyl)-acetaldehyde + CO2 (at 30 mM 6% activity relative to 3-methyl-2-oxobutanoic acid); 3-methyl-2-oxobutanoic acid -> 2-methylpropanal + CO2 (100% activity); 3-methyl-2-oxopentanoic acid -> 2-methylbutanal + CO2 (at 30 mM 38.1% activity relative to 3-methyl-2-oxobutanoic acid); 4-(4-hydroxyphenyl)-2-oxobutanoic acid -> 3-(4-hydroxyphenyl)-propanal + CO2 (at 30 mM 1.6% activity relative to 3-methyl-2-oxobutanoic acid); 4-(methylsulfanyl)-2-oxobutanoic acid -> 3-(methylsulfanyl)-propanal + CO2 (at 30 mM 18% activity relative to 3-methyl-2-oxobutanoic acid); 4-methyl-2-oxohexanoic acid -> 3-methylpentanal + CO2 (at 30 mM 19% activity relative to 3-methyl-2-oxobutanoic acid); 4-methyl-2-oxopentanoic acid -> 3-methylbutanal + CO2 (at 30 mM 26.3% activity relative to 3-methyl-2-oxobutanoic acid); 5-(4-hydroxyphenyl)-2-oxopentanoic acid -> 4-(4-hydroxyphenyl)-butanal + CO2 (at 30 mM 1.1% activity relative to 3-methyl-2-oxobutanoic acid); benzaldehyde + CO2 -> (R)-benzoin (self-carboligation); indole-3-pyruvate -> ? (at 1 mM 0.85% activity relative to 3-methyl-2-oxobutanoic acid); isovaleraldehyde -> ? (self-carboligation); 3-fluoro-2-oxopropanoic acid, isobutyraldehyde, 3,5-dichlorobenzaldehyde, 3,5-dimethoxybenzaldehyde and 2-oxooctanoic acid are no substrates; oxo(phenyl)acetic acid -> benzaldehyde + CO2 (at 30 mM 8.4% activity relative to 3-methyl-2-oxobutanoic acid)
Cofactors: thiamine diphosphate (dependent)
KM: 0.127 mM for 2-oxo-3-phenylpropanoate (in 50 mM potassium phosphate buffer, pH 6.8 in the presence of 2.5 mM MgSO4 and 0.1 mM thiamine diphosphate); 0.234 mM for Indole-3-pyruvate (in 50 mM potassium phosphate buffer, pH 6.8 in the presence of 2.5 mM MgSO4 and 0.1 mM thiamine diphosphate); 0.264 mM for 4-methyl-2-oxopentanoic acid (in 50 mM potassium phosphate buffer, pH 6.8 in the presence of 2.5 mM MgSO4 and 0.1 mM thiamine diphosphate); 0.6 mM for 2-oxohexanoic acid (in 50 mM potassium phosphate buffer, pH 6.8 in the presence of 2.5 mM MgSO4 and 0.1 mM thiamine diphosphate); 0.63 mM for 3-(4-hydroxyphenyl)-2-oxopropanoic acid (in 50 mM potassium phosphate buffer, pH 6.8 in the presence of 2.5 mM MgSO4 and 0.1 mM thiamine diphosphate); 1.3 mM for 2-oxopentanoic acid (in 50 mM potassium phosphate buffer, pH 6.8 in the presence of 2.5 mM MgSO4 and 0.1 mM thiamine diphosphate); 1.3 mM for 4-(methylsulfanyl)-2-oxobutanoic acid (in 50 mM potassium phosphate buffer, pH 6.8 in the presence of 2.5 mM MgSO4 and 0.1 mM thiamine diphosphate); 5.02 mM for 3-methyl-2-oxobutanoic acid (in 50 mM potassium phosphate buffer, pH 6.8 in the presence of 2.5 mM MgSO4 and 0.1 mM thiamine diphosphate); 7.5 mM for oxo(phenyl)acetic acid (in 50 mM potassium phosphate buffer, pH 6.8 in the presence of 2.5 mM MgSO4 and 0.1 mM thiamine diphosphate); 29.77 mM for 2-Oxopropanoic acid (in 50 mM potassium phosphate buffer, pH 6.8 in the presence of 2.5 mM MgSO4 and 0.1 mM thiamine diphosphate)
Subunits: homodimer (2 * 73000, gel filtration)
Molecular weight: 73000 Da (2 * 73000, gel filtration); 126700 Da (calculated from amino acid sequence); 146000 Da (gel filtration)
pH optimum: 6-7
Temperature optimum: 50 °C
pH stability: 4 (rapid inactivation at pH 4); 5-7 (stable at pH 5-7); 8 (inactivation at pH 8)
Thermal stability: 40 °C (sufficiently stable up to 40°C, but rapidly loses activity at higher temperatures)
Organic solvents: DMSO (completely stable in the presence of 20% (v/v) DMSO (half-life: 150 h)); polyethyleneglycol (rapidly inactivated in the presence of 15% (v/v) PEG-400)
Cloning: expressed in Escherichia coli
Purification: immobilized metal chelate chromatography and gel filtration
Names used: branched-chain keto acid decarboxylase; KdcA (has decarboxylase and carboligase activities)

Werther, T.; Spinka, M.; Tittmann, K.; Schütz, A.; Golbik, R.; Mrestani-Klaus, C.; Hübner, G.; König, S. Amino acids allosterically regulate the thiamine diphosphate-dependent alpha-keto acid decarboxylase from Mycobacterium tuberculosis (2008), J. Biol. Chem., 283, 5344-5354.
Organisms: Mycobacterium tuberculosis, Mycobacterium tuberculosis H37Rv
Protein: kdc (P9WG37) [Mycobacterium tuberculosis, Mycobacterium tuberculosis H37Rv]
Substrates and products: (indol-3-yl)pyruvate -> (indol-3-yl)acetaldehyde + CO2 [Mycobacterium tuberculosis, Mycobacterium tuberculosis H37Rv]; 2-oxo-3-methylpentanoate -> 2-methylbutanal + CO2 [Mycobacterium tuberculosis]; 2-oxobutyrate -> propionaldehyde + CO2 [Mycobacterium tuberculosis]; 2-oxohexanoate -> n-pentanal + CO2 [Mycobacterium tuberculosis]; 2-oxoisohexanoate -> ? + CO2 [Mycobacterium tuberculosis]; 2-oxoisopentanoate -> 2-methylpropanal + CO2 [Mycobacterium tuberculosis]; 2-oxopentanoate -> n-butanal + CO2 [Mycobacterium tuberculosis]; 4-hydroxyphenylpyruvate -> 4-hydroxyphenylacetaldehyde + CO2 [Mycobacterium tuberculosis, Mycobacterium tuberculosis H37Rv]; benzoylformate -> ? + CO2 [Mycobacterium tuberculosis]; enzyme is found to convert a broad spectrum of branched-chain and aromatic alpha-keto acids. Determined the catalytic constants for the conversion of 11 aliphatic, aromatic, and branched-chain alpha-keto acids [Mycobacterium tuberculosis, Mycobacterium tuberculosis H37Rv]; Phenylpyruvate -> Phenylacetaldehyde + CO2 [Mycobacterium tuberculosis, Mycobacterium tuberculosis H37Rv]; pyruvate -> acetaldehyde + CO2 [Mycobacterium tuberculosis, Mycobacterium tuberculosis H37Rv]
Cofactors: thiamine diphosphate [Mycobacterium tuberculosis]
Activators (+): stopped-flow kinetics show that MtKDC is allosterically activated by 2-oxoacids, also amino acids are potent activators [Mycobacterium tuberculosis]
Inhibitors (-): pyruvate (weak substrate inhibition) [Mycobacterium tuberculosis]
Ki: 124 mM for pyruvate (weak substrate inhibition is detected for pyruvate) [Mycobacterium tuberculosis]
KM: 0.09 mM for (indol-3-yl)pyruvate [Mycobacterium tuberculosis]; 0.4 mM for pyruvate [Mycobacterium tuberculosis]; 0.83 mM for 2-Oxohexanoate [Mycobacterium tuberculosis]; 1.17 mM for phenylpyruvate [Mycobacterium tuberculosis]; 1.21 mM for 2-oxopentanoate [Mycobacterium tuberculosis]; 20.25 mM for 2-oxo-3-methylpentanoate [Mycobacterium tuberculosis]; 26.11 mM for benzoylformate [Mycobacterium tuberculosis]; 138.3 mM for 2-oxobutyrate [Mycobacterium tuberculosis]
kcat: 2.14 s-1 for pyruvate [Mycobacterium tuberculosis]; 2.98 s-1 for (indol-3-yl)pyruvate [Mycobacterium tuberculosis]; 3.89 s-1 for 4-hydroxyphenylpyruvate [Mycobacterium tuberculosis]; 5.98 s-1 for 2-oxobutyrate [Mycobacterium tuberculosis]; 6.95 s-1 for 2-oxopentanoate [Mycobacterium tuberculosis]; 7.06 s-1 for 2-Oxohexanoate [Mycobacterium tuberculosis]; 7.5 s-1 for phenylpyruvate [Mycobacterium tuberculosis]; 18.57 s-1 for benzoylformate [Mycobacterium tuberculosis]; 19.75 s-1 for 2-oxo-3-methylpentanoate [Mycobacterium tuberculosis]; 28.35 s-1 for 2-oxoisopentanoate [Mycobacterium tuberculosis]; 31.5 s-1 for 2-Oxoisohexanoate [Mycobacterium tuberculosis]
Molecular weight: 59780 Da (calculated from the deduced amino acid sequence) [Mycobacterium tuberculosis]
pH optimum: 6.5 (assay at) [Mycobacterium tuberculosis]
Cloning: expressed in Escherichia coli Rosetta 2 (DE3) and various Escherichia coli strains [Mycobacterium tuberculosis]
Purification: anion exchange chromatography and gel filtration [Mycobacterium tuberculosis]
Names used: alpha-keto acid decarboxylase [Mycobacterium tuberculosis]; MtKDC [Mycobacterium tuberculosis]

Atsumi, S.; Li, Z.; Liao, J.C. Acetolactate synthase from Bacillus subtilis serves as a 2-ketoisovalerate decarboxylase for isobutanol biosynthesis in Escherichia coli (2009), Appl. Environ. Microbiol., 75, 6306-6311.
Organisms: Bacillus subtilis, Bacillus subtilis 168
Protein: alsS (Q04789) (cf. EC 2.2.1.6) [Bacillus subtilis, Bacillus subtilis 168]
Substrates and products: 2-oxoisovalerate -> isobutanal + CO2 [Bacillus subtilis, Bacillus subtilis 168]; acetolactate synthase AlsS, EC 2.2.1.6, is able to catalyze the decarboxylation of 2-oxoisovalerate both in vivo and in vitro [Bacillus subtilis, Bacillus subtilis 168]
KM: 154 mM for 2-oxoisovalerate (mutant Q487S, pH 7.0, 37°C) [Bacillus subtilis]; 175 mM for 2-oxoisovalerate (mutant Q487G, pH 7.0, 37°C) [Bacillus subtilis]; 186 mM for 2-oxoisovalerate (mutant Q487A, pH 7.0, 37°C) [Bacillus subtilis]; 300 mM for 2-oxoisovalerate (wild-type, pH 7.0, 37°C) [Bacillus subtilis]; 323 mM for 2-oxoisovalerate (mutant Q487I, pH 7.0, 37°C) [Bacillus subtilis]; 342 mM for 2-oxoisovalerate (mutant Q487L, pH 7.0, 37°C) [Bacillus subtilis]
kcat: 0.8 s-1 for 2-oxoisovalerate (mutant Q487G, pH 7.0, 37°C) [Bacillus subtilis]; 0.8 s-1 for 2-oxoisovalerate (mutant Q487S, pH 7.0, 37°C) [Bacillus subtilis]; 1.1 s-1 for 2-oxoisovalerate (mutant Q487A, pH 7.0, 37°C) [Bacillus subtilis]; 4.8 s-1 for 2-oxoisovalerate (mutant Q487I, pH 7.0, 37°C) [Bacillus subtilis]; 5.4 s-1 for 2-oxoisovalerate (mutant Q487L, pH 7.0, 37°C) [Bacillus subtilis]; 8.9 s-1 for 2-oxoisovalerate (wild-type, pH 7.0, 37°C) [Bacillus subtilis]
kcat/KM: 0.005 mM-1 s-1 for 2-oxoisovalerate (mutant Q487G, pH 7.0, 37°C) [Bacillus subtilis]; 0.005 mM-1 s-1 for 2-oxoisovalerate (mutant Q487S, pH 7.0, 37°C) [Bacillus subtilis]; 0.006 mM-1 s-1 for 2-oxoisovalerate (mutant Q487A, pH 7.0, 37°C) [Bacillus subtilis]; 0.01 mM-1 s-1 for 2-oxoisovalerate (mutant Q487I, pH 7.0, 37°C) [Bacillus subtilis]; 0.02 mM-1 s-1 for 2-oxoisovalerate (mutant Q487L, pH 7.0, 37°C) [Bacillus subtilis]; 0.03 mM-1 s-1 for 2-oxoisovalerate (wild-type, pH 7.0, 37°C) [Bacillus subtilis]
Variants: Q487A (mutation diminishes the decarboxylase activity but maintains the acetolactate synthase activity) [Bacillus subtilis]; Q487G (mutation diminishes only the decarboxylase activity but maintains the acetolactate synthase activity) [Bacillus subtilis]; Q487I (loss of acetolactate synthase activity, decrease in decarboxylase activity) [Bacillus subtilis]; Q487L (loss of acetolactate synthase activity, decrease in decarboxylase activity) [Bacillus subtilis]; Q487S (mutation diminishes only the decarboxylase activity but maintains the acetolactate synthase activity) [Bacillus subtilis]
Names used: AlsS [Bacillus subtilis]

Islam, M.M.; Nautiyal, M.; Wynn, R.M.; Mobley, J.A.; Chuang, D.T.; Hutson, S.M. The branched chain amino acid (BCAA) metabolon: Interaction of glutamate dehydrogenase with the mitochondrial branched chain aminotransferase (BCATm) (2010), J. Biol. Chem., 285, 265-276.
Organisms: Rattus norvegicus
Substrates and products: mitochondrial branched-chain aminotransferase binds to the E1 decarboxylase of BCKDC, forming a metabolon that allows channeling of branched-chain alpha-keto acids from mitochondrial branched-chain aminotransferase to E1
Activators (+): GDH1 alone does not have a significant effect on BCKDC activity. However, addition of GDH1 and glutamate enhance the calculated kcat value by 40-45% with mitochondrial branched-chain aminotransferase present when compared with BCKDC plus branched-chain alpha-keto acids alone
Source tissue: liver; BCKDC proteins in the metabolon are found in all tissues except skeletal muscle, which harbors only the five subunits
Post-translational modification: phosphoprotein (when the E1alpha subunit is fully phosphorylated, overall BCKDC activity is zero)
Names used: BCKDC; branched-chain alpha-ketoacid dehydrogenase complex (the protein complex also contains glutamate dehydrogenase 1, 4-nitrophenylphosphatase domain and non-neuronal SNAP25-like protein homolog 1, pyruvate carboxylase, and BCKDC kinase)

Savrasova, E.; Kivero, A.; Shakulov, R.; Stoynova, N. Use of the valine biosynthetic pathway to convert glucose into isobutanol (2011), J. Ind. Microbiol. Biotechnol., 38, 1287-1294.
Organisms: Lactococcus lactis
Substrates and products: 2-oxo-3-methylvalerate -> 2-methylbutanal + CO2 (the enzymatic activity toward 2-oxo-3-methylvalerate is 1.5times higher than the activity toward 2-oxo-isovalerate); 2-oxoisovalerate -> 2-methylpropanal + CO2
Cloning: expressed in Escherichia coli strain H-81
Names used: BCKAD; branched-chain 2-keto acid decarboxylase

Wei, J.; Timler, J.G.; Knutson, C.M.; Barney, B.M. Branched-chain 2-keto acid decarboxylases derived from Psychrobacter (2013), FEMS Microbiol. Lett., 346, 105-112.
Organisms: Lactococcus lactis, Psychrobacter arcticus, Psychrobacter arcticus 273-4, Psychrobacter cryohalolentis, Psychrobacter cryohalolentis K5
Substrates and products: 3-methyl-2-oxobutyrate -> 3-methylpropanal + CO2 [Lactococcus lactis, Psychrobacter cryohalolentis, Psychrobacter arcticus, Psychrobacter cryohalolentis K5, Psychrobacter arcticus 273-4]; 3-methyl-2-oxopentanoate -> 2-methylbutanal + CO2 [Lactococcus lactis, Psychrobacter cryohalolentis, Psychrobacter arcticus, Psychrobacter cryohalolentis K5, Psychrobacter arcticus 273-4]; 4-methyl-2-oxopentanoate -> 4-methylbutanal + CO2 [Lactococcus lactis, Psychrobacter cryohalolentis, Psychrobacter arcticus, Psychrobacter cryohalolentis K5, Psychrobacter arcticus 273-4]; Phenylpyruvate -> Phenylacetaldehyde + CO2 [Lactococcus lactis, Psychrobacter cryohalolentis, Psychrobacter arcticus, Psychrobacter cryohalolentis K5, Psychrobacter arcticus 273-4]; pyruvate -> ethanal + CO2 [Lactococcus lactis, Psychrobacter cryohalolentis, Psychrobacter arcticus, Psychrobacter cryohalolentis K5, Psychrobacter arcticus 273-4]
kcat: 1.7 s-1 for phenylpyruvate (pH and temperature not specified in the publication) [Psychrobacter arcticus]; 1.8 s-1 for phenylpyruvate (pH and temperature not specified in the publication) [Psychrobacter cryohalolentis]; 7 s-1 for 4-methyl-2-oxopentanoate (pH and temperature not specified in the publication) [Psychrobacter arcticus]; 8.5 s-1 for 4-methyl-2-oxopentanoate (pH and temperature not specified in the publication) [Psychrobacter cryohalolentis]; 23 s-1 for 3-methyl-2-oxopentanoate (pH and temperature not specified in the publication) [Psychrobacter arcticus]; 25 s-1 for 3-methyl-2-oxopentanoate (pH and temperature not specified in the publication) [Lactococcus lactis]; 27 s-1 for 3-methyl-2-oxopentanoate (pH and temperature not specified in the publication) [Psychrobacter cryohalolentis]; 29 s-1 for 3-methyl-2-oxobutyrate (pH and temperature not specified in the publication) [Psychrobacter arcticus]; 33 s-1 for 3-methyl-2-oxobutyrate (pH and temperature not specified in the publication) [Psychrobacter cryohalolentis]
Subunits: x * 55000, SDS-PAGE [Lactococcus lactis, Psychrobacter cryohalolentis, Psychrobacter arcticus]
Molecular weight: 55000 Da (x * 55000, SDS-PAGE) [Lactococcus lactis, Psychrobacter cryohalolentis, Psychrobacter arcticus]
pH range: 6-7 [Lactococcus lactis, Psychrobacter cryohalolentis, Psychrobacter arcticus]
Temperature optimum: 30 °C [Psychrobacter arcticus]; 35 °C [Psychrobacter cryohalolentis]
Cloning: expressed in Escherichia coli BL21 cells [Lactococcus lactis, Psychrobacter cryohalolentis, Psychrobacter arcticus]
Purification: nickel-charged metal chelating column chromatography [Lactococcus lactis, Psychrobacter cryohalolentis, Psychrobacter arcticus]
Names used: branched-chain 2-keto acid decarboxylase [Lactococcus lactis, Psychrobacter cryohalolentis, Psychrobacter arcticus]; KDC [Psychrobacter cryohalolentis, Psychrobacter arcticus]; KdcA [Lactococcus lactis]